MNXR147210: benzoate,[reduced NADPH---hemoprotein reductase]:oxygen oxidoreductase (4-hydroxylating)

Reaction: 4-hydroxybenzoate (MNXM164) + [Oxidized NADPH---hemoprotein reductase] (MNXM729103) + H2O (WATER) = benzoate (MNXM217) + [Reduced NADPH---hemoprotein reductase] (MNXM728239) + O2 (MNXM735438)
Not balanced or not checked.
Compounds:
- 4-hydroxybenzoate (MNXM164; chebi:17879), C7H5O3, charge -1, SMILES O=C([O-])C1=CC=C(O)C=C1
- [Oxidized NADPH---hemoprotein reductase] (MNXM729103; keggC:C03161)
- H2O (WATER; mnx:WATER), H2O, charge 0, SMILES [H]O[H]
- benzoate (MNXM217; chebi:16150), C7H5O2, charge -1, SMILES O=C([O-])C1=CC=CC=C1
- [Reduced NADPH---hemoprotein reductase] (MNXM728239; keggC:C03024)
- O2 (MNXM735438; chebi:15379), O2, charge 0, SMILES O=O
EC numbers: 1.14.14.92 (benzoate 4-monooxygenase)

The same reaction in each source database:
- KEGG R01295 (benzoate,[reduced NADPH---hemoprotein reductase]:oxygen oxidoreductase (4-hydroxylating)): Benzoate + [Reduced NADPH---hemoprotein reductase] + Oxygen <=> 4-Hydroxybenzoate + [Oxidized NADPH---hemoprotein reductase] + H2O
